Pathway: lipid IV(A) biosynthesis
Organism: Solibacter usitatus (strain Ellin6076)

Class: Glycolipid biosynthesis

Sub-pathway: lipid IV(A) from (3R)-3-hydroxytetradecanoyl-[acyl-carrier-protein] and UDP-N-acetyl-alpha-D-glucosamine
Step 2 of 6: UDP-3-O-acyl-N-acetylglucosamine deacetylase, gene lpxC (Acid_1153), UniProt Q029X9, EC 3.5.1.108
  a UDP-3-O-[(3R)-3-hydroxyacyl]-N-acetyl-alpha-D-glucosamine + H2O = a UDP-3-O-[(3R)-3-hydroxyacyl]-alpha-D-glucosamine + acetate [RHEA:67816]
  Cofactors: Zn(2+)
  Evidence for the pathway: by sequence model
